Glycan: (GlcNAc)2 (Man)16
KEGG glycan G11856

## Properties
* Mass: 3018.7
* Composition: (GlcNAc)2 (Man)16

## Cross-references
* CCSD
* GlyTouCan: G83239SF
* JCGGDB: JCGG-STR015716
